# LDAH
Organism: Homo sapiens
Identifier: Q9H6V9
Protein name: Lipid droplet-associated hydrolase

Regulation collected from pathway and interaction resources:
FOXP3 (Forkhead box protein P3) regulates transcription of LDAH [HTRIdb; PMID 20554955]
hsa-miR-15a-5p targets the mRNA of LDAH [miRecords; PMID 18362358]
hsa-miR-16 targets the mRNA of LDAH [miRecords; PMID 18362358]

Intercellular roles and location: intracellular